# The Rhodobacter PorCa Porin (RPP) Family (TC 1.B.7)

Transporter Classification Database family. Class 1: Channels/Pores; subclass 1.B: β-Barrel Porins. Superfamily: Outer Membrane Pore-forming Protein I (OMPP-I) Superfamily.

The Rhodobacter PorCa Protein, the only well characterized member of the RPP family, was the first porin to yield its three-dimensional structure by X-ray crystallography. It has a 16-stranded β-barrel structure similar to that of the members of the GBP (TC #1.B.1) family. Paupit et al. (1991) presented crystal structures of phosphoporin (PhoE; TC# 1.B.1.1.2), maltoporin (1.B.3.1.1; LamB) and Matrixporin (OmpF), all of E. coli, and found these have 3-d folds similar to that of the Rhodobacter porin, PorCa. It was not determined if this similarity is due to divergent evolution from a common ancestor or covergent evolution from dissimilar precursors. However, we have been able to demonstrate homology between members of families 1.B.1 and 1.B.7 using statistical means (M. Saier, unpublished results).